Kinetic measurements of one enzymatic reaction
Saccharomyces cerevisiae: protein-tyrosine-phosphatase (EC 3.1.3.48), CDC14 (Q00684). Source: Kinetic and Mechanistic Studies of a Cell Cycle Protein Phosphatase Cdc14 (PMID 15128740).
  - forward direction; rate law Michaelis-Menten; recombinant; pH 7, 30 °C; Km(4-Chlorophenyl phosphate) 0.0111 ± 0.0011 M, kcat/Km(4-Chlorophenyl phosphate) 376 ± 4 M^-1 s^-1, kcat 4.2 ± 0.2 s^-1, pKa 9.38

Reaction: H2O + 4-Chlorophenyl phosphate <-> Phosphate + 4-Chlorophenol (SABIO-RK)